EC 3.4.22.27: cathepsin S (BRENDA) (part 5 of 19)
Reaction: similar to cathepsin L, but with much less activity on Z-Phe-Arg-/-NHMec, and additional information activity on the Z-Val-Val-Arg-/- compound

Inhibitors (-) (continued):
- 1-(1-[3-[5-acetyl-3-(4-chloro-3-methylphenyl)-4,5,6,7-tetrahydro-1H-pyrazolo[4,3-c]pyridin-1-yl]-2-hydroxypropyl]piperidin-4-yl)-3-ethyl-1,3-dihydro-2H-benzimidazol-2-one (IC50: 310 nM); Homo sapiens [Gustin 2005]
- 1-(1-[3-[5-acetyl-3-(4-chloro-3-methylphenyl)-4,5,6,7-tetrahydro-1H-pyrazolo[4,3-c]pyridin-1-yl]-2-hydroxypropyl]piperidin-4-yl)-3-methyl-1,3-dihydro-2H-benzimidazol-2-one (IC50: 500 nM); Homo sapiens [Gustin 2005]
- 1-(1-[3-[5-acetyl-3-(4-chloro-3-methylphenyl)-4,5,6,7-tetrahydro-1H-pyrazolo[4,3-c]pyridin-1-yl]-2-hydroxypropyl]piperidin-4-yl)-3-tert-butyl-1,3-dihydro-2H-benzimidazol-2-one (IC50: 100 nM); Homo sapiens [Gustin 2005]
- 1-(1-[3-[5-acetyl-3-(4-chloro-3-methylphenyl)-4,5,6,7-tetrahydro-1H-pyrazolo[4,3-c]pyridin-1-yl]-2-hydroxypropyl]piperidin-4-yl)-5-methyl-1,3-dihydro-2H-benzimidazol-2-one (IC50: 100 nM); Homo sapiens [Gustin 2005]
- 1-(1-[3-[5-acetyl-3-(4-chlorophenyl)-4,5,6,7-tetrahydro-1H-pyrazolo[4,3-c]pyridin-1-yl]-2-hydroxypropyl]piperidin-4-yl)-1,3-dihydro-2H-benzimidazol-2-one (IC50: 460 nM); Homo sapiens [Gustin 2005]
- 1-(1-[3-[5-acetyl-3-(4-iodophenyl)-4,5,6,7-tetrahydro-1H-pyrazolo[4,3-c]pyridin-1-yl]-2-hydroxypropyl]piperidin-4-yl)-1,3-dihydro-2H-benzimidazol-2-one (IC50: 120 nM); Homo sapiens [Gustin 2005]
- 1-(1-[3-[5-acetyl-3-(4-iodophenyl)-4,5,6,7-tetrahydro-1H-pyrazolo[4,3-c]pyridin-1-yl]-2-hydroxypropyl]piperidin-4-yl)-6-fluoro-1,3-dihydro-2H-benzimidazol-2-one (IC50: 230 nM); Homo sapiens [Gustin 2005]
- 1-(2-[[5-[1-[2-hydroxy-3-(piperidin-1-yl)propyl]-5-(methylsulfonyl)-4,5,6,7-tetrahydro-1H-pyrazolo[4,3-c]pyridin-3-yl]-2-(trifluoromethyl)phenyl]sulfanyl]ethyl)piperidin-4-ol; Homo sapiens [Wiener 2010a]
- 1-(3-[4-chloro-3-[(4-chlorophenyl)ethynyl]phenyl]-1-[3-(morpholin-4-yl)propyl]-1,4,6,7-tetrahydro-5H-pyrazolo[4,3-c]pyridin-5-yl)-2-hydroxyethanone; Homo sapiens [Ameriks 2009a]
- 1-(4-cyclopropylpiperazin-1-yl)-3-[5-(methylsulfonyl)-3-[3-[[2-(piperidin-1-yl)ethyl]sulfanyl]-4-(trifluoromethyl)phenyl]-4,5,6,7-tetrahydro-1H-pyrazolo[4,3-c]pyridin-1-yl]propan-2-ol; Homo sapiens [Wiener 2010a]
- 1-(4-methylpiperazin-1-yl)-3-[5-(methylsulfonyl)-3-[3-[[2-(piperidin-1-yl)ethyl]sulfanyl]-4-(trifluoromethyl)phenyl]-4,5,6,7-tetrahydro-1H-pyrazolo[4,3-c]pyridin-1-yl]propan-2-ol; Homo sapiens [Wiener 2010a]
- 1-(ethenylideneamino)-3-[1-(3-[5-(methylsulfonyl)-3-[4-(trifluoromethyl)phenyl]-4,5,6,7-tetrahydro-1H-pyrazolo[4,3-c]pyridin-1-yl]propyl)piperidin-4-yl]-1,3-dihydro-2H-benzimidazol-2-one (IC50: 100 nM); Homo sapiens [Gustin 2005]
- 1-[(1S)-1-[[(1R)-2-[(1-cyanocyclopropyl)amino]-1-([[1-(4-fluorophenyl)-1-methylethoxy]sulfinyl]methyl)-2-oxoethyl]amino]-2,2,2-trifluoroethyl]-4-fluorobenzene; Homo sapiens [Gauthier 2007]
- 1-[(1S)-1-[[(1R)-2-[(1-cyanocyclopropyl)amino]-1-[[(2-methylpropoxy)sulfinyl]methyl]-2-oxoethyl]amino]-2,2,2-trifluoroethyl]-4-fluorobenzene; Homo sapiens [Gauthier 2007]
- 1-[(1S)-1-[[(1R)-2-[(1-cyanocyclopropyl)amino]-1-[[(4-fluorophenoxy)sulfinyl]methyl]-2-oxoethyl]amino]-2,2,2-trifluoroethyl]-4-fluorobenzene; Homo sapiens [Gauthier 2007]
- 1-[(1S)-1-[[(1R)-2-[(1-cyanocyclopropyl)amino]-1-[[(cyclopropylmethoxy)sulfinyl]methyl]-2-oxoethyl]amino]-2,2,2-trifluoroethyl]-4-fluorobenzene; Homo sapiens, Mus musculus, Rattus norvegicus [Gauthier 2007]
- 1-[(3R)-4-(methylsulfonyl)-2-oxo-3-[[(1S)-2,2,2-trifluoro-1-(4-fluorophenyl)ethyl]amino]butyl]cyclopropanecarbonitrile; Mus musculus [Samokhin 2010]
- 1-[([[(2R)-3-[(1-cyanocyclopropyl)amino]-3-oxo-2-[[(1S)-2,2,2-trifluoro-1-(4-fluorophenyl)ethyl]amino]propyl]sulfinyl]oxy)methyl]-2,3-difluorobenzene; Homo sapiens, Mus musculus, Rattus norvegicus [Gauthier 2007]
- 1-[([[(2R)-3-[(1-cyanocyclopropyl)amino]-3-oxo-2-[[(1S)-2,2,2-trifluoro-1-phenylethyl]amino]propyl]sulfinyl]oxy)methyl]-2,3-difluorobenzene; Homo sapiens [Gauthier 2007]
- 1-[([[(2R)-3-[(1-cyanocyclopropyl)amino]-3-oxo-2-[[(1S)-2,2,2-trifluoro-1-phenylethyl]amino]propyl]sulfinyl]oxy)methyl]-4-fluorobenzene; Homo sapiens [Gauthier 2007]
- 1-[1-(2-hydroxy-3-[5-(methylsulfonyl)-3-[3-[[2-(piperidin-1-yl)ethyl]sulfanyl]-4-(trifluoromethyl)phenyl]-4,5,6,7-tetrahydro-1H-pyrazolo[4,3-c]pyridin-1-yl]propyl)piperidin-4-yl]pyrrolidin-2-one; Homo sapiens [Wiener 2010a]
- 1-[1-(2-hydroxy-3-[5-(methylsulfonyl)-3-[4-(trifluoromethyl)phenyl]-4,5,6,7-tetrahydro-1H-pyrazolo[4,3-c]pyridin-1-yl]propyl)piperidin-4-yl]-1,3-dihydro-2H-benzimidazol-2-one (IC50: 50 nM); Homo sapiens [Gustin 2005]
- 1-[1-(3-[3-[3-([2-[benzyl(methyl)amino]ethyl]sulfanyl)-4-(trifluoromethyl)phenyl]-5-(methylsulfonyl)-4,5,6,7-tetrahydro-1H-pyrazolo[4,3-c]pyridin-1-yl]propyl)piperidin-4-yl]pyrrolidin-2-one; Homo sapiens [Lee-Dutra 2010]
- 1-[1-(3-[3-[3-[[2-(2-methylpyrrolidin-1-yl)-2-oxoethyl]sulfanyl]-4-(trifluoromethyl)phenyl]-5-(methylsulfonyl)-4,5,6,7-tetrahydro-1H-pyrazolo[4,3-c]pyridin-1-yl]propyl)piperidin-4-yl]pyrrolidin-2-one; Homo sapiens [Wiener 2010b]
- 1-[1-(3-[3-[3-[[2-(3-hydroxypyrrolidin-1-yl)-2-oxoethyl]sulfanyl]-4-(trifluoromethyl)phenyl]-5-(methylsulfonyl)-4,5,6,7-tetrahydro-1H-pyrazolo[4,3-c]pyridin-1-yl]propyl)piperidin-4-yl]pyrrolidin-2-one; Homo sapiens [Wiener 2010b]
- 1-[1-(3-[3-[3-[[2-(4-hydroxypiperidin-1-yl)ethyl]sulfanyl]-4-(trifluoromethyl)phenyl]-5-(methylsulfonyl)-4,5,6,7-tetrahydro-1H-pyrazolo[4,3-c]pyridin-1-yl]propyl)piperidin-4-yl]pyrrolidin-2-one; Homo sapiens [Lee-Dutra 2010]
- 1-[1-(3-[3-[3-[[2-(4-methylpiperazin-1-yl)-2-oxoethyl]sulfanyl]-4-(trifluoromethyl)phenyl]-5-(methylsulfonyl)-4,5,6,7-tetrahydro-1H-pyrazolo[4,3-c]pyridin-1-yl]propyl)piperidin-4-yl]pyrrolidin-2-one; Homo sapiens [Wiener 2010b]
- 1-[1-(3-[3-[3-[[2-(4-methylpiperazin-1-yl)ethyl]sulfanyl]-4-(trifluoromethyl)phenyl]-5-(methylsulfonyl)-4,5,6,7-tetrahydro-1H-pyrazolo[4,3-c]pyridin-1-yl]propyl)piperidin-4-yl]pyrrolidin-2-one; Homo sapiens [Lee-Dutra 2010]
- 1-[1-(3-[3-[3-[[2-(4-methylpiperidin-1-yl)-2-oxoethyl]sulfanyl]-4-(trifluoromethyl)phenyl]-5-(methylsulfonyl)-4,5,6,7-tetrahydro-1H-pyrazolo[4,3-c]pyridin-1-yl]propyl)piperidin-4-yl]pyrrolidin-2-one; Homo sapiens [Wiener 2010b]
- 1-[1-(3-[3-[3-[[2-(4-methylpiperidin-1-yl)ethyl]sulfanyl]-4-(trifluoromethyl)phenyl]-5-(methylsulfonyl)-4,5,6,7-tetrahydro-1H-pyrazolo[4,3-c]pyridin-1-yl]propyl)piperidin-4-yl]pyrrolidin-2-one; Homo sapiens [Lee-Dutra 2010]
- 1-[1-(3-[3-[3-[[2-(4-tert-butylpiperidin-1-yl)ethyl]sulfanyl]-4-(trifluoromethyl)phenyl]-5-(methylsulfonyl)-4,5,6,7-tetrahydro-1H-pyrazolo[4,3-c]pyridin-1-yl]propyl)piperidin-4-yl]pyrrolidin-2-one; Homo sapiens [Lee-Dutra 2010]
- 1-[1-(3-[3-[3-[[2-(benzylamino)ethyl]sulfanyl]-4-(trifluoromethyl)phenyl]-5-(methylsulfonyl)-4,5,6,7-tetrahydro-1H-pyrazolo[4,3-c]pyridin-1-yl]propyl)piperidin-4-yl]pyrrolidin-2-one; Homo sapiens [Lee-Dutra 2010]
- 1-[1-(3-[3-[3-[[2-(dimethylamino)ethyl]sulfanyl]-4-(trifluoromethyl)phenyl]-5-(methylsulfonyl)-4,5,6,7-tetrahydro-1H-pyrazolo[4,3-c]pyridin-1-yl]propyl)piperidin-4-yl]pyrrolidin-2-one; Homo sapiens [Lee-Dutra 2010]
- 1-[1-(3-[3-[3-[[2-(methylamino)ethyl]sulfanyl]-4-(trifluoromethyl)phenyl]-5-(methylsulfonyl)-4,5,6,7-tetrahydro-1H-pyrazolo[4,3-c]pyridin-1-yl]propyl)piperidin-4-yl]pyrrolidin-2-one; Homo sapiens [Lee-Dutra 2010]
- 1-[1-(3-[3-[3-[[3-hydroxy-2-oxo-3-(piperidin-4-yl)propyl]sulfanyl]-4-(trifluoromethyl)phenyl]-5-(methylsulfonyl)-4,5,6,7-tetrahydro-1H-pyrazolo[4,3-c]pyridin-1-yl]propyl)piperidin-4-yl]pyrrolidin-2-one; Homo sapiens [Wiener 2010b]
- 1-[1-(3-[5-(methylsulfonyl)-3-[3-[[2-(4-phenylpiperidin-1-yl)ethyl]sulfanyl]-4-(trifluoromethyl)phenyl]-4,5,6,7-tetrahydro-1H-pyrazolo[4,3-c]pyridin-1-yl]propyl)piperidin-4-yl]pyrrolidin-2-one; Homo sapiens [Lee-Dutra 2010]
- 1-[1-(3-[5-(methylsulfonyl)-3-[3-[[2-(morpholin-4-yl)-2-oxoethyl]sulfanyl]-4-(trifluoromethyl)phenyl]-4,5,6,7-tetrahydro-1H-pyrazolo[4,3-c]pyridin-1-yl]propyl)piperidin-4-yl]pyrrolidin-2-one; Homo sapiens [Wiener 2010b]
- 1-[1-(3-[5-(methylsulfonyl)-3-[3-[[2-(morpholin-4-yl)ethyl]sulfanyl]-4-(trifluoromethyl)phenyl]-4,5,6,7-tetrahydro-1H-pyrazolo[4,3-c]pyridin-1-yl]propyl)piperidin-4-yl]pyrrolidin-2-one; Homo sapiens [Lee-Dutra 2010]
- 1-[1-(3-[5-(methylsulfonyl)-3-[3-[[2-(octahydroisoquinolin-2(1H)-yl)ethyl]sulfanyl]-4-(trifluoromethyl)phenyl]-4,5,6,7-tetrahydro-1H-pyrazolo[4,3-c]pyridin-1-yl]propyl)piperidin-4-yl]pyrrolidin-2-one; Homo sapiens [Lee-Dutra 2010]
- 1-[1-(3-[5-(methylsulfonyl)-3-[3-[[2-(piperidin-1-yl)ethyl]sulfanyl]-4-(trifluoromethyl)phenyl]-4,5,6,7-tetrahydro-1H-pyrazolo[4,3-c]pyridin-1-yl]propyl)piperidin-4-yl]pyrrolidin-2-one; Homo sapiens [Lee-Dutra 2010, Wiener 2010b]
- 1-[1-(3-[5-(methylsulfonyl)-3-[3-[[2-(pyrrolidin-1-yl)ethyl]sulfanyl]-4-(trifluoromethyl)phenyl]-4,5,6,7-tetrahydro-1H-pyrazolo[4,3-c]pyridin-1-yl]propyl)piperidin-4-yl]pyrrolidin-2-one; Homo sapiens [Lee-Dutra 2010]
- 1-[1-(3-[5-(methylsulfonyl)-3-[3-[[2-oxo-2-(piperidin-1-yl)ethyl]sulfanyl]-4-(trifluoromethyl)phenyl]-4,5,6,7-tetrahydro-1H-pyrazolo[4,3-c]pyridin-1-yl]propyl)piperidin-4-yl]pyrrolidin-2-one; Homo sapiens [Wiener 2010b]
- 1-[1-(3-[5-(methylsulfonyl)-3-[3-[[2-oxo-2-(pyrrolidin-1-yl)ethyl]sulfanyl]-4-(trifluoromethyl)phenyl]-4,5,6,7-tetrahydro-1H-pyrazolo[4,3-c]pyridin-1-yl]propyl)piperidin-4-yl]pyrrolidin-2-one; Homo sapiens [Wiener 2010b]
- 1-[1-(3-[5-(methylsulfonyl)-3-[4-(trifluoromethyl)phenyl]-4,5,6,7-tetrahydro-1H-pyrazolo[4,3-c]pyridin-1-yl]propyl)piperidin-4-yl]-1,3-dihydro-2H-benzimidazol-2-one (IC50: 50 nM); Homo sapiens [Gustin 2005]
- 1-[1-(3-[5-acetyl-3-[4-(trifluoromethoxy)phenyl]-4,5,6,7-tetrahydro-1H-pyrazolo[4,3-c]pyridin-1-yl]-2-hydroxypropyl)piperidin-4-yl]-1,3-dihydro-2H-benzimidazol-2-one (IC50: 130 nM); Homo sapiens [Gustin 2005]
- 1-[1-(3-[5-acetyl-3-[4-(trifluoromethyl)phenyl]-4,5,6,7-tetrahydro-1H-pyrazolo[4,3-c]pyridin-1-yl]-2-hydroxypropyl)piperidin-4-yl]-1,3-dihydro-2H-benzimidazol-2-one (IC50: 100 nM); Homo sapiens [Gustin 2005]
- 1-[1-(3-[5-acetyl-3-[4-(trifluoromethyl)phenyl]-4,5,6,7-tetrahydro-1H-pyrazolo[4,3-c]pyridin-1-yl]-2-hydroxypropyl)piperidin-4-yl]-3-methyl-1,3-dihydro-2H-benzimidazol-2-one (IC50: 110 nM); Homo sapiens [Gustin 2005]
- 1-[1-[(2R)-3-[5-acetyl-3-[4-(trifluoromethyl)phenyl]-4,5,6,7-tetrahydro-1H-pyrazolo[4,3-c]pyridin-1-yl]-2-hydroxypropyl]piperidin-4-yl]-6-chloro-1,3-dihydro-2H-benzimidazol-2-one (IC50: 180 nM); Homo sapiens [Gustin 2005]
- 1-[1-[(2S)-3-[5-acetyl-3-[4-(trifluoromethyl)phenyl]-4,5,6,7-tetrahydro-1H-pyrazolo[4,3-c]pyridin-1-yl]-2-hydroxypropyl]piperidin-4-yl]-6-chloro-1,3-dihydro-2H-benzimidazol-2-one (IC50: 200 nM); Homo sapiens [Gustin 2005]
- 1-[2-(dimethylamino)ethyl]-6-[4-ethoxy-3-(trifluoromethyl)phenyl]-1H-imidazo[4,5-c]pyridine-4-carbonitrile; Homo sapiens [Cai 2010a]
- 1-[3-(dimethylamino)propyl]-6-[4-ethoxy-3-(trifluoromethyl)phenyl]-1H-imidazo[4,5-c]pyridine-4-carbonitrile; Homo sapiens [Cai 2010a]
- 1-[3-[3-[(2-aminoethyl)sulfanyl]-4-(trifluoromethyl)phenyl]-5-(methylsulfonyl)-4,5,6,7-tetrahydro-1H-pyrazolo[4,3-c]pyridin-1-yl]-3-(piperidin-1-yl)propan-2-ol; Homo sapiens [Wiener 2010a]
- 1-[3-[3-[4-chloro-3-[(4-chlorophenyl)ethynyl]phenyl]-5-(methylsulfonyl)-4,5,6,7-tetrahydro-1H-pyrazolo[4,3-c]pyridin-1-yl]-2-hydroxypropyl]piperidine-4-carboxamide; Homo sapiens [Ameriks 2009b]
- 1-[3-[3-[[2-(4-fluoropiperidin-1-yl)ethyl]sulfanyl]-4-(trifluoromethyl)phenyl]-1-[(2S)-2-hydroxy-3-(piperidin-1-yl)propyl]-1,4,6,7-tetrahydro-5H-pyrazolo[4,3-c]pyridin-5-yl]-2-(methylsulfanyl)ethanone; Homo sapiens [Wiener 2010a]
- 1-[3-[3-[[2-(4-fluoropiperidin-1-yl)ethyl]sulfanyl]-4-(trifluoromethyl)phenyl]-1-[(2S)-2-hydroxy-3-(piperidin-1-yl)propyl]-1,4,6,7-tetrahydro-5H-pyrazolo[4,3-c]pyridin-5-yl]-2-hydroxyethanone; Homo sapiens [Wiener 2010a]
- 1-[3-[3-[[2-(4-fluoropiperidin-1-yl)ethyl]sulfanyl]-4-(trifluoromethyl)phenyl]-1-[(2S)-2-hydroxy-3-(piperidin-1-yl)propyl]-1,4,6,7-tetrahydro-5H-pyrazolo[4,3-c]pyridin-5-yl]-2-methoxyethanone; Homo sapiens [Wiener 2010a]
- 1-[3-[3-[[2-(4-fluoropiperidin-1-yl)ethyl]sulfanyl]-4-(trifluoromethyl)phenyl]-1-[(2S)-2-hydroxy-3-(piperidin-1-yl)propyl]-1,4,6,7-tetrahydro-5H-pyrazolo[4,3-c]pyridin-5-yl]ethanone; Homo sapiens [Wiener 2010a]
- 1-[3-[3-[[2-(4-fluoropiperidin-1-yl)ethyl]sulfanyl]-4-(trifluoromethyl)phenyl]-1-[(2S)-2-hydroxy-3-(piperidin-1-yl)propyl]-1,4,6,7-tetrahydro-5H-pyrazolo[4,3-c]pyridin-5-yl]propan-1-one; Homo sapiens [Wiener 2010a]
- 1-[3-[3-[[2-(4-fluoropiperidin-1-yl)ethyl]sulfanyl]-4-(trifluoromethyl)phenyl]-4,5,6,7-tetrahydro-1H-pyrazolo[4,3-c]pyridin-1-yl]-3-(piperidin-1-yl)propan-2-ol; Homo sapiens [Wiener 2010a]
- 1-[3-[3-[[2-(4-fluoropiperidin-1-yl)ethyl]sulfanyl]-4-(trifluoromethyl)phenyl]-5-(methylsulfonyl)-4,5,6,7-tetrahydro-1H-pyrazolo[4,3-c]pyridin-1-yl]-3-(piperidin-1-yl)propan-2-ol; Homo sapiens [Wiener 2010a]
- 1-[3-[3-[[2-(4-fluoropiperidin-1-yl)ethyl]sulfanyl]-4-(trifluoromethyl)phenyl]-5-methyl-4,5,6,7-tetrahydro-1H-pyrazolo[4,3-c]pyridin-1-yl]-3-(piperidin-1-yl)propan-2-ol; Homo sapiens [Wiener 2010a]
- 1-[3-[4-(2-cyanophenyl)piperazin-1-yl]-2-hydroxypropyl]-3-(4-iodophenyl)-1,4,6,7-tetrahydro-5H-pyrazolo[4,3-c]pyridine-5-carboxamide (IC50: 50 nM); Homo sapiens [Gustin 2005]
- 1-[3-[4-(5-methyl-1H-indol-3-yl)piperidin-1-yl]propyl]-5-(methylsulfonyl)-3-[4-(trifluoromethyl)phenyl]-4,5,6,7-tetrahydro-1H-pyrazolo[4,3-c]pyridine; Homo sapiens [Wiener 2010c]
- 1-[3-[4-chloro-3-[(4-chlorophenyl)ethynyl]phenyl]-5-(methylsulfonyl)-4,5,6,7-tetrahydro-1H-pyrazolo[4,3-c]pyridin-1-yl]-3-(morpholin-4-yl)propan-2-ol; Homo sapiens [Ameriks 2009b]
- 1-[3-[4-chloro-3-[(4-chlorophenyl)ethynyl]phenyl]-5-(methylsulfonyl)-4,5,6,7-tetrahydro-1H-pyrazolo[4,3-c]pyridin-1-yl]-3-(piperazin-1-yl)propan-2-ol; Homo sapiens [Ameriks 2009b]
- 1-[3-[4-chloro-3-[(4-chlorophenyl)ethynyl]phenyl]-5-(methylsulfonyl)-4,5,6,7-tetrahydro-1H-pyrazolo[4,3-c]pyridin-1-yl]-3-(piperidin-1-yl)propan-2-ol; Homo sapiens [Ameriks 2009b]
- 1-[4-(2-[[5-[1-[2-hydroxy-3-(piperidin-1-yl)propyl]-5-(methylsulfonyl)-4,5,6,7-tetrahydro-1H-pyrazolo[4,3-c]pyridin-3-yl]-2-(trifluoromethyl)phenyl]sulfanyl]ethyl)piperazin-1-yl]ethanone; Homo sapiens [Wiener 2010a]
- 1-[4-(dimethylamino)piperidin-1-yl]-3-[5-(methylsulfonyl)-3-[3-[[2-(piperidin-1-yl)ethyl]sulfanyl]-4-(trifluoromethyl)phenyl]-4,5,6,7-tetrahydro-1H-pyrazolo[4,3-c]pyridin-1-yl]propan-2-ol; Homo sapiens [Wiener 2010a]
- 1-[4-[(2-chloro-5-[5-(methylsulfonyl)-1-[3-(morpholin-4-yl)propyl]-4,5,6,7-tetrahydro-1H-pyrazolo[4,3-c]pyridin-3-yl]phenyl)ethynyl]phenyl]-N-(3,4-dichlorobenzyl)methanamine; Homo sapiens [Ameriks 2009b]
- 1-[4-[(2-chloro-5-[5-(methylsulfonyl)-1-[3-(morpholin-4-yl)propyl]-4,5,6,7-tetrahydro-1H-pyrazolo[4,3-c]pyridin-3-yl]phenyl)ethynyl]phenyl]-N-(4-methoxybenzyl)methanamine; Homo sapiens [Ameriks 2009b]
- 1-[4-[(2-chloro-5-[5-(methylsulfonyl)-1-[3-(morpholin-4-yl)propyl]-4,5,6,7-tetrahydro-1H-pyrazolo[4,3-c]pyridin-3-yl]phenyl)ethynyl]phenyl]-N-(4-methylbenzyl)methanamine; Homo sapiens [Ameriks 2009b]
- 1-[4-[(2-chloro-5-[5-(methylsulfonyl)-1-[3-(morpholin-4-yl)propyl]-4,5,6,7-tetrahydro-1H-pyrazolo[4,3-c]pyridin-3-yl]phenyl)ethynyl]phenyl]-N-methylmethanamine; Homo sapiens [Ameriks 2009b]
- 1-[4-[(2-chloro-5-[5-(methylsulfonyl)-1-[3-(morpholin-4-yl)propyl]-4,5,6,7-tetrahydro-1H-pyrazolo[4,3-c]pyridin-3-yl]phenyl)ethynyl]phenyl]methanamine; Homo sapiens [Ameriks 2009b]
- 1-[5-(methylsulfonyl)-3-[3-[[2-(morpholin-4-yl)ethyl]sulfanyl]-4-(trifluoromethyl)phenyl]-4,5,6,7-tetrahydro-1H-pyrazolo[4,3-c]pyridin-1-yl]-3-(piperidin-1-yl)propan-2-ol; Homo sapiens [Wiener 2010a]
- 1-[5-(methylsulfonyl)-3-[3-[[2-(piperidin-1-yl)ethyl]sulfanyl]-4-(trifluoromethyl)phenyl]-4,5,6,7-tetrahydro-1H-pyrazolo[4,3-c]pyridin-1-yl]-3-(morpholin-4-yl)propan-2-ol; Homo sapiens [Wiener 2010a]
- 1-[5-(methylsulfonyl)-3-[3-[[2-(piperidin-1-yl)ethyl]sulfanyl]-4-(trifluoromethyl)phenyl]-4,5,6,7-tetrahydro-1H-pyrazolo[4,3-c]pyridin-1-yl]-3-(piperidin-1-yl)propan-2-ol; Homo sapiens [Wiener 2010a]
- 1-[5-(methylsulfonyl)-3-[3-[[2-(piperidin-1-yl)ethyl]sulfanyl]-4-(trifluoromethyl)phenyl]-4,5,6,7-tetrahydro-1H-pyrazolo[4,3-c]pyridin-1-yl]-3-(propylamino)propan-2-ol; Homo sapiens [Wiener 2010a]
- 1-[5-(methylsulfonyl)-3-[3-[[2-(piperidin-1-yl)ethyl]sulfanyl]-4-(trifluoromethyl)phenyl]-4,5,6,7-tetrahydro-1H-pyrazolo[4,3-c]pyridin-1-yl]-3-(pyrrolidin-1-yl)propan-2-ol; Homo sapiens [Wiener 2010a]
- 1-[5-(methylsulfonyl)-3-[3-[[2-(piperidin-1-yl)ethyl]sulfanyl]-4-(trifluoromethyl)phenyl]-4,5,6,7-tetrahydro-1H-pyrazolo[4,3-c]pyridin-1-yl]-3-[4-(pyridin-2-yl)piperidin-1-yl]propan-2-ol; Homo sapiens [Wiener 2010a]
- 1-[5-(methylsulfonyl)-3-[3-[[2-(piperidin-1-yl)ethyl]sulfanyl]-4-(trifluoromethyl)phenyl]-4,5,6,7-tetrahydro-1H-pyrazolo[4,3-c]pyridin-1-yl]-3-[4-(pyrrolidin-1-yl)piperidin-1-yl]propan-2-ol; Homo sapiens [Wiener 2010a]
- 1-[5-(methylsulfonyl)-3-[3-[[2-(pyrrolidin-1-yl)ethyl]sulfanyl]-4-(trifluoromethyl)phenyl]-4,5,6,7-tetrahydro-1H-pyrazolo[4,3-c]pyridin-1-yl]-3-(piperidin-1-yl)propan-2-ol; Homo sapiens [Wiener 2010a]
- 1-bromo-3-([[(2R)-3-[(1-cyanocyclopropyl)amino]-3-oxo-2-[[(1S)-2,2,2-trifluoro-1-phenylethyl]amino]propyl]sulfinyl]oxy)benzene; Homo sapiens, Mus musculus, Rattus norvegicus [Gauthier 2007]
- 1-bromo-4-([[(2R)-3-[(1-cyanocyclopropyl)amino]-3-oxo-2-[[(1S)-2,2,2-trifluoro-1-phenylethyl]amino]propyl]sulfinyl]oxy)benzene; Homo sapiens, Mus musculus, Rattus norvegicus [Gauthier 2007]
- 1-cyano-(3,4-didehydro)-Pro-Leu methyl ester; Homo sapiens [Rydzewski 2002]
- 1-cyano-(D)-Pro-(D)-Leu methyl ester; Homo sapiens [Rydzewski 2002]
- 1-cyano-(D)-Pro-Ala methyl ester; Homo sapiens [Rydzewski 2002]
- 1-cyano-(D)-Pro-Leu benzyl ester; Homo sapiens [Rydzewski 2002]
- 1-cyano-(D)-Pro-Leu benzylamide; Homo sapiens [Rydzewski 2002]
- 1-cyano-(D)-Pro-Leu dimethylamide; Homo sapiens [Rydzewski 2002]
- 1-cyano-(D)-Pro-Leu methyl ester; Homo sapiens [Rydzewski 2002]
- 1-cyano-(trans-benzyloxy)prolylleucine methyl ester; Homo sapiens [Rydzewski 2002]
- 1-cyano-(trans-hydroxy)-Pro-Leu methyl ester; Homo sapiens [Rydzewski 2002]
- 1-cyano-Pro isoamylamide; Homo sapiens [Rydzewski 2002]
- 1-cyano-Pro-(D)-Leu methyl ester; Homo sapiens [Rydzewski 2002]
- 1-cyano-Pro-Ala methyl ester; Homo sapiens [Rydzewski 2002]
- 1-cyano-Pro-Leu benzyl ester; Homo sapiens [Rydzewski 2002]
- 1-cyano-Pro-Leu methyl ester; Homo sapiens [Rydzewski 2002]
- 1-cyano-Pro-Leu-Gly ethyl ester; Homo sapiens [Rydzewski 2002]
- 1-cyano-Pro-Leu-Leu-Leu methyl ester; Homo sapiens [Rydzewski 2002]
- 1-cyano-Pro-Phe methyl ester; Homo sapiens [Rydzewski 2002]
- 1-formyl-(D)-Pro-Leu benzyl ester; Homo sapiens [Rydzewski 2002]
- 1-iminomethyl-(D)-Pro-Leu benzyl ester; Homo sapiens [Rydzewski 2002]
- 1-methyl-6-[4-(piperidin-4-ylmethoxy)-3-(trifluoromethyl)phenyl]-1H-imidazo[4,5-c]pyridine-4-carbonitrile; Homo sapiens [Cai 2010a]
- 1-methyl-6-[4-(piperidin-4-yloxy)-3-(trifluoromethyl)phenyl]-1H-imidazo[4,5-c]pyridine-4-carbonitrile; Homo sapiens [Cai 2010a]
- 1-methyl-6-[4-(pyridin-2-ylmethoxy)-3-(trifluoromethyl)phenyl]-1H-imidazo[4,5-c]pyridine-4-carbonitrile; Homo sapiens [Cai 2010a]
- 1-methyl-6-[4-(pyridin-3-ylmethoxy)-3-(trifluoromethyl)phenyl]-1H-imidazo[4,5-c]pyridine-4-carbonitrile; Homo sapiens [Cai 2010a]
- 1-methyl-6-[4-(pyridin-4-ylmethoxy)-3-(trifluoromethyl)phenyl]-1H-imidazo[4,5-c]pyridine-4-carbonitrile; Homo sapiens [Cai 2010a]
- 1-methyl-6-[4-[(3-oxopiperazin-1-yl)oxy]-3-(trifluoromethyl)phenyl]-1H-imidazo[4,5-c]pyridine-4-carbonitrile; Homo sapiens [Cai 2010a]
- 1-methyl-6-[4-[2-(2-oxopyrrolidin-1-yl)ethoxy]-3-(trifluoromethyl)phenyl]-1H-imidazo[4,5-c]pyridine-4-carbonitrile; Homo sapiens [Cai 2010a]
- 1-methyl-6-[4-[2-(6-methylpyridin-2-yl)ethoxy]-3-(trifluoromethyl)phenyl]-1H-imidazo[4,5-c]pyridine-4-carbonitrile; Homo sapiens [Cai 2010a]
- 1-methyl-6-[4-[2-(piperidin-4-yl)ethoxy]-3-(trifluoromethyl)phenyl]-1H-imidazo[4,5-c]pyridine-4-carbonitrile; Homo sapiens [Cai 2010a]
- 1-methyl-6-[4-[3-(4-methylpiperazin-1-yl)propoxy]-3-(trifluoromethyl)phenyl]-1H-imidazo[4,5-c]pyridine-4-carbonitrile; Homo sapiens [Cai 2010a]
- 1-methyl-6-[4-[3-(pyrrolidin-1-yl)propoxy]-3-(trifluoromethyl)phenyl]-1H-imidazo[4,5-c]pyridine-4-carbonitrile; Homo sapiens [Cai 2010a]
- 2,2'-[[3-(trifluoromethyl)phenyl]imino]bis[N-(4-methylphenyl)acetamide]; Homo sapiens [Markt 2008]
- 2,3,4,5,6-pentafluoro-N-[2-[(4-methoxyphenyl)amino]ethyl]-Na-[(3-methylphenyl)carbonyl]-L-phenylalaninamide (IC50: 0.020 mM); Homo sapiens [Liu 2005]
- 2-(1,1'-biphenyl-3-yl)-N-(cyanomethyl)-4-methylpentanamide (IC50: 1578 nM); Homo sapiens [Robichaud 2003]
- 2-(1,1'-biphenyl-4-yl)-N-(cyanomethyl)-4-methylpentanamide (IC50: 3343 nM); Homo sapiens [Robichaud 2003]
- 2-(3-[4-chloro-3-[(4-chlorophenyl)ethynyl]phenyl]-1-[3-(morpholin-4-yl)propyl]-1,4,6,7-tetrahydro-5H-pyrazolo[4,3-c]pyridin-5-yl)-2-oxoethyl acetate; Homo sapiens [Ameriks 2009a]
- 2-(4-[3-[5-acetyl-3-(4-iodophenyl)-4,5,6,7-tetrahydro-1H-pyrazolo[4,3-c]pyridin-1-yl]-2-hydroxypropyl]piperazin-1-yl)benzonitrile (IC50: 120 nM); Homo sapiens [Gustin 2005]
- 2-(4-tert-butylphenyl)-5-[[2-(3,4-dimethoxyphenyl)ethyl]amino]-1,3-oxazole-4-carbonitrile; Homo sapiens [Markt 2008]
- 2-([5-[1-[2-hydroxy-3-[(3S)-3-methylmorpholin-4-yl]propyl]-5-(methylsulfonyl)-4,5,6,7-tetrahydro-1H-pyrazolo[4,3-c]pyridin-3-yl]-2-(trifluoromethyl)phenyl]sulfanyl)-1-(morpholin-4-yl)ethanone; Homo sapiens [Wiener 2010b]
- 2-([5-[1-[2-hydroxy-3-[4-(2-methoxyphenyl)piperidin-1-yl]propyl]-5-(methylsulfonyl)-4,5,6,7-tetrahydro-1H-pyrazolo[4,3-c]pyridin-3-yl]-2-(trifluoromethyl)phenyl]sulfanyl)-1-(morpholin-4-yl)ethanone; Homo sapiens [Wiener 2010b]
- 2-([5-[1-[2-hydroxy-3-[4-(3-methyl-1,2,4-oxadiazol-5-yl)piperidin-1-yl]propyl]-5-(methylsulfonyl)-4,5,6,7-tetrahydro-1H-pyrazolo[4,3-c]pyridin-3-yl]-2-(trifluoromethyl)phenyl]sulfanyl)-1-(morpholin-4-yl)ethanone; Homo sapiens [Wiener 2010b]
- 2-([5-[1-[2-hydroxy-3-[4-(pyridin-2-yl)piperidin-1-yl]propyl]-5-(methylsulfonyl)-4,5,6,7-tetrahydro-1H-pyrazolo[4,3-c]pyridin-3-yl]-2-(trifluoromethyl)phenyl]sulfanyl)-1-(morpholin-4-yl)ethanone; Homo sapiens [Wiener 2010b]
- 2-([5-[1-[2-hydroxy-3-[4-(pyridin-2-yl)piperidin-1-yl]propyl]-5-(methylsulfonyl)-4,5,6,7-tetrahydro-1H-pyrazolo[4,3-c]pyridin-3-yl]-2-(trifluoromethyl)phenyl]sulfanyl)-1-(piperidin-1-yl)ethanone; Homo sapiens [Wiener 2010b]
- 2-([5-[1-[2-hydroxy-3-[4-(pyridin-2-yl)piperidin-1-yl]propyl]-5-(methylsulfonyl)-4,5,6,7-tetrahydro-1H-pyrazolo[4,3-c]pyridin-3-yl]-2-(trifluoromethyl)phenyl]sulfanyl)-1-(pyrrolidin-1-yl)ethanone; Homo sapiens [Wiener 2010b]
- 2-([5-[1-[2-hydroxy-3-[4-(pyridin-2-yl)piperidin-1-yl]propyl]-5-(methylsulfonyl)-4,5,6,7-tetrahydro-1H-pyrazolo[4,3-c]pyridin-3-yl]-2-(trifluoromethyl)phenyl]sulfanyl)-1-[(3R)-3-hydroxypyrrolidin-1-yl]ethanone; Homo sapiens [Wiener 2010b]
- 2-([5-[1-[2-hydroxy-3-[4-(pyridin-2-yl)piperidin-1-yl]propyl]-5-(methylsulfonyl)-4,5,6,7-tetrahydro-1H-pyrazolo[4,3-c]pyridin-3-yl]-2-(trifluoromethyl)phenyl]sulfanyl)-1-[(3S)-3-hydroxypyrrolidin-1-yl]ethanone; Homo sapiens [Wiener 2010b]
- 2-([5-[1-[2-hydroxy-3-[4-(pyrrolidin-1-ylcarbonyl)piperidin-1-yl]propyl]-5-(methylsulfonyl)-4,5,6,7-tetrahydro-1H-pyrazolo[4,3-c]pyridin-3-yl]-2-(trifluoromethyl)phenyl]sulfanyl)-1-(morpholin-4-yl)ethanone; Homo sapiens [Wiener 2010b]
- 2-([5-[1-[3-[4-(2-fluorophenyl)piperazin-1-yl]-2-hydroxypropyl]-5-(methylsulfonyl)-4,5,6,7-tetrahydro-1H-pyrazolo[4,3-c]pyridin-3-yl]-2-(trifluoromethyl)phenyl]sulfanyl)-1-(morpholin-4-yl)ethanone; Homo sapiens [Wiener 2010b]
- 2-([[(2R)-3-[(1-cyanocyclopropyl)amino]-3-oxo-2-[[(1S)-2,2,2-trifluoro-1-phenylethyl]amino]propyl]sulfinyl]oxy)-1,3-thiazolidine; Homo sapiens [Gauthier 2007]
- 2-([[(2R)-3-[(1-cyanocyclopropyl)amino]-3-oxo-2-[[(1S)-2,2,2-trifluoro-1-phenylethyl]amino]propyl]sulfinyl]oxy)-2,3-dihydro-1,3-benzothiazole; Homo sapiens [Gauthier 2007]
- 2-[(2-chloro-5-[5-(methylsulfonyl)-1-[3-(morpholin-4-yl)propyl]-4,5,6,7-tetrahydro-1H-pyrazolo[4,3-c]pyridin-3-yl]phenyl)sulfanyl]ethanol; Homo sapiens [Lee-Dutra 2010]
- 2-[([[(2R)-3-[(1-cyanocyclopropyl)amino]-3-oxo-2-[[(1S)-2,2,2-trifluoro-1-(4-fluorophenyl)ethyl]amino]propyl]sulfinyl]oxy)methyl]-1,3-difluorobenzene; Homo sapiens [Gauthier 2007]
- 2-[([[(2R)-3-[(1-cyanocyclopropyl)amino]-3-oxo-2-[[(1S)-2,2,2-trifluoro-1-(4-fluorophenyl)ethyl]amino]propyl]sulfinyl]oxy)methyl]biphenyl; Homo sapiens [Gauthier 2007]
- 2-[1-(2-hydroxy-3-[5-(methylsulfonyl)-3-[3-[[2-(piperidin-1-yl)ethyl]sulfanyl]-4-(trifluoromethyl)phenyl]-4,5,6,7-tetrahydro-1H-pyrazolo[4,3-c]pyridin-1-yl]propyl)piperidin-4-yl]benzonitrile; Homo sapiens [Wiener 2010a]
- 2-[3-(4-chloro-3-[4-[(4-chloro-benzylamino)-methyl]-phenylethynyl]-phenyl)-1-[3-(3-methyl-morpholin-4-yl)-propyl]-1,4,6,7-tetrahydro-pyrazolo[4,3-c]pyridin-5-yl]-2-oxo-acetamide; Homo sapiens [Deng 2010]
- 2-[3-(trifluoromethyl)phenyl]-9H-purine-6-carbonitrile; Homo sapiens [Cai 2010b]
- 2-[3-[3-[[2-(4-fluoropiperidin-1-yl)ethyl]sulfanyl]-4-(trifluoromethyl)phenyl]-1-[(2S)-2-hydroxy-3-(piperidin-1-yl)propyl]-1,4,6,7-tetrahydro-5H-pyrazolo[4,3-c]pyridin-5-yl]-2-oxoacetamide; Homo sapiens [Wiener 2010a]
- 2-[4-ethoxy-3-(trifluoromethyl)phenyl]-9-(2-hydroxyethyl)-9H-purine-6-carbonitrile; Homo sapiens [Cai 2010b]
- 2-[4-ethoxy-3-(trifluoromethyl)phenyl]-9-ethyl-9H-purine-6-carbonitrile; Homo sapiens [Cai 2010b]
- 2-[4-ethoxy-3-(trifluoromethyl)phenyl]-9H-purine-6-carbonitrile; Homo sapiens [Cai 2010b]
- 2-[4-methoxy-3-(trifluoromethyl)phenyl]-9H-purine-6-carbonitrile; Homo sapiens [Cai 2010b]
- 2-[5-carbamoyl-3-(4-iodophenyl)-4,5,6,7-tetrahydro-1H-pyrazolo[4,3-c]pyridin-1-yl]-1-[[4-(2-cyanophenyl)piperazin-1-yl]methyl]ethyl carbamate (IC50: 20 nM); Homo sapiens [Gustin 2005]
- 2-[[5-(1-[2-hydroxy-3-[4-(2-methoxyphenyl)piperidin-1-yl]propyl]-4,5,6,7-tetrahydro-1H-pyrazolo[4,3-c]pyridin-3-yl)-2-(trifluoromethyl)phenyl]sulfanyl]-1-(morpholin-4-yl)ethanone; Homo sapiens [Wiener 2010b]
- 2-[[5-(1-[2-hydroxy-3-[4-(2-methoxyphenyl)piperidin-1-yl]propyl]-4,5,6,7-tetrahydro-1H-pyrazolo[4,3-c]pyridin-3-yl)-2-(trifluoromethyl)phenyl]sulfanyl]-1-(pyrrolidin-1-yl)ethanone; Homo sapiens [Wiener 2010b]
- 2-[[5-(1-[2-hydroxy-3-[4-(pyridin-2-yl)piperidin-1-yl]propyl]-4,5,6,7-tetrahydro-1H-pyrazolo[4,3-c]pyridin-3-yl)-2-(trifluoromethyl)phenyl]sulfanyl]-1-(morpholin-4-yl)ethanone; Homo sapiens [Wiener 2010b]
- 2-[[5-(1-[2-hydroxy-3-[4-(pyridin-2-yl)piperidin-1-yl]propyl]-4,5,6,7-tetrahydro-1H-pyrazolo[4,3-c]pyridin-3-yl)-2-(trifluoromethyl)phenyl]sulfanyl]-1-(pyrrolidin-1-yl)ethanone; Homo sapiens [Wiener 2010b]
- 2-[[5-(5-acetyl-1-[2-hydroxy-3-[4-(2-hydroxypropan-2-yl)piperidin-1-yl]propyl]-4,5,6,7-tetrahydro-1H-pyrazolo[4,3-c]pyridin-3-yl)-2-(trifluoromethyl)phenyl]sulfanyl]-1-(pyrrolidin-1-yl)ethanone; Homo sapiens [Wiener 2010b]
- 2-[[5-(5-acetyl-1-[2-hydroxy-3-[4-(2-methoxyphenyl)piperidin-1-yl]propyl]-4,5,6,7-tetrahydro-1H-pyrazolo[4,3-c]pyridin-3-yl)-2-(trifluoromethyl)phenyl]sulfanyl]-1-(morpholin-4-yl)ethanone; Homo sapiens [Wiener 2010b]
- 2-[[5-(5-ethyl-1-[2-hydroxy-3-[4-(pyridin-2-yl)piperidin-1-yl]propyl]-4,5,6,7-tetrahydro-1H-pyrazolo[4,3-c]pyridin-3-yl)-2-(trifluoromethyl)phenyl]sulfanyl]-1-(pyrrolidin-1-yl)ethanone; Homo sapiens [Wiener 2010b]
- 2-[[5-[5-acetyl-1-[2-hydroxy-3-(4-methylpiperidin-1-yl)propyl]-4,5,6,7-tetrahydro-1H-pyrazolo[4,3-c]pyridin-3-yl]-2-(trifluoromethyl)phenyl]sulfanyl]-1-(pyrrolidin-1-yl)ethanone; Homo sapiens [Wiener 2010b]
- 2-[N-(3-chlorophenyl)-L-leucyl]tetrahydropyridazine-1(2H)-carbonitrile; Homo sapiens [Wiener 2010c]
- 2-[N-(4-cyanophenyl)-L-leucyl]pyrazolidine-1-carbonitrile; Homo sapiens [Wiener 2010c]
- 2-[N-(4-cyanophenyl)-L-phenylalanyl]pyrazolidine-1-carbonitrile; Homo sapiens [Wiener 2010c]
- 2-[N-(4-fluorophenyl)-L-valyl]tetrahydropyridazine-1(2H)-carbonitrile; Homo sapiens [Wiener 2010c]
- 2-[N-[3-(trifluoromethyl)phenyl]-L-isoleucyl]tetrahydropyridazine-1(2H)-carbonitrile; Homo sapiens [Wiener 2010c]
- 2-amino-1-[3-[3-[[2-(4-fluoropiperidin-1-yl)ethyl]sulfanyl]-4-(trifluoromethyl)phenyl]-1-[2-hydroxy-3-(piperidin-1-yl)propyl]-1,4,6,7-tetrahydro-5H-pyrazolo[4,3-c]pyridin-5-yl]ethanone; Homo sapiens [Wiener 2010a]
- 2-chloro-N-[2-[(4-methoxyphenyl)amino]ethyl]-Na-[(3-methylphenyl)carbonyl]-L-phenylalaninamide (IC50: 35 nM); Homo sapiens [Liu 2005]
- 2-cyano-4-(2-hydroxyethoxy)-N-methyl-6-[(spiro[3.5]non-7-ylmethyl)amino]pyrimidine-5-carboxamide; Homo sapiens [Wiener 2010c]
- 2-cyano-4-(2-hydroxyethoxy)-N-methyl-6-[(spiro[3.5]non-7-ylmethyl)amino]pyrimidine-5-carboxamide (brain-penetrating cathepsin S inhibitors); Homo sapiens [Irie 2008c]
- 2-cyano-4-(cyclohexylamino)-N-(2-phenylethyl)pyrimidine-5-carboxamide; Homo sapiens [Irie 2008b, Wiener 2010c]
- 2-cyano-4-(cyclohexylmethoxy)-N-(2-phenylethyl)pyrimidine-5-carboxamide; Homo sapiens [Irie 2008b, Wiener 2010c]
- 2-cyano-4-[(1,4-dioxaspiro[4.5]dec-8-ylmethyl)amino]-N-methyl-6-[(1-methylpiperidin-4-yl)methoxy]pyrimidine-5-carboxamide (brain-penetrating cathepsin S inhibitors); Homo sapiens [Irie 2008c]
- 2-cyano-4-[(2-cyclopentylethyl)amino]-N-methyl-6-[(1-methylpiperidin-4-yl)methoxy]pyrimidine-5-carboxamide (brain-penetrating cathepsin S inhibitors); Homo sapiens [Irie 2008c]
- 2-cyano-4-[(6,8-dioxaspiro[3.5]non-7-ylmethyl)amino]-N-methyl-6-[(1-methylpiperidin-4-yl)methoxy]pyrimidine-5-carboxamide (brain-penetrating cathepsin S inhibitors); Homo sapiens [Irie 2008c]
- 2-cyano-4-[(cyclohexylmethyl)(methyl)amino]-N-(2-phenylethyl)pyrimidine-5-carboxamide; Homo sapiens [Irie 2008b]
- 2-cyano-4-[(cyclohexylmethyl)amino]-N-(2-phenylethyl)pyrimidine-5-carboxamide; Homo sapiens [Irie 2008b, Wiener 2010c]
- 2-cyano-4-[2-(1-methylpiperidin-4-yl)ethoxy]-N-(2-phenylethyl)-6-[(spiro[2.5]oct-6-ylmethyl)amino]pyrimidine-5-carboxamide; Homo sapiens [Irie 2008b, Wiener 2010c]
- 2-cyano-4-[[(4,4-difluorocyclohexyl)methyl]amino]-N-(2-phenylethyl)pyrimidine-5-carboxamide; Homo sapiens [Irie 2008b]
- 2-cyano-4-[[(4,4-dimethylcyclohexyl)methyl]amino]-N-(2-phenylethyl)pyrimidine-5-carboxamide; Homo sapiens [Irie 2008b]
- 2-cyano-4-[[1-(2-hydroxyethyl)piperidin-4-yl]methoxy]-N-methyl-6-[(spiro[3.5]non-7-ylmethyl)amino]pyrimidine-5-carboxamide (brain-penetrating cathepsin S inhibitors); Homo sapiens [Irie 2008c]
- 2-cyano-N-(1-methyl-4-phenylpiperidin-4-yl)-4-[(spiro[2.5]oct-6-ylmethyl)amino]pyrimidine-5-carboxamide; Homo sapiens [Irie 2008b]
- 2-cyano-N-(2-phenylethyl)-4-[(spiro[2.5]oct-6-ylmethyl)amino]pyrimidine-5-carboxamide; Homo sapiens [Irie 2008b, Wiener 2010c]
- 2-cyano-N-(4,5-dimethoxybiphenyl-2-yl)-4-[(spiro[2.5]oct-6-ylmethyl)amino]pyrimidine-5-carboxamide; Homo sapiens [Irie 2008b]
- 2-cyano-N-[(1-methyl-4-phenylpiperidin-4-yl)methyl]-4-[(spiro[2.5]oct-6-ylmethyl)amino]pyrimidine-5-carboxamide; Homo sapiens [Irie 2008b]
- 2-cyano-N-[(1R)-2-pyridin-2-yl-1-(pyrrolidin-1-ylmethyl)ethyl]-4-[(spiro[2.5]oct-6-ylmethyl)amino]pyrimidine-5-carboxamide; Homo sapiens [Irie 2008b]
- 2-cyano-N-[5-[(1-methylpiperidin-4-yl)oxy]biphenyl-2-yl]-4-[(spiro[2.5]oct-6-ylmethyl)amino]pyrimidine-5-carboxamide; Homo sapiens [Irie 2008b]
- 2-cyano-N-methyl-4-(piperidin-4-ylmethoxy)-6-[(spiro[3.5]non-7-ylmethyl)amino]pyrimidine-5-carboxamide (brain-penetrating cathepsin S inhibitors); Homo sapiens [Irie 2008c]
- 2-cyano-N-methyl-4-[(1-methylpiperidin-4-yl)methoxy]-6-[(spiro[3.5]non-7-ylmethyl)amino]pyrimidine-5-carboxamide (brain-penetrating cathepsin S inhibitors); Homo sapiens [Irie 2008c]
- 2-cyano-N-methyl-4-[(1-methylpiperidin-4-yl)methoxy]-6-[(spiro[4.5]dec-8-ylmethyl)amino]pyrimidine-5-carboxamide (brain-penetrating cathepsin S inhibitors); Homo sapiens [Irie 2008c]
- 2-cyano-N-methyl-4-[(spiro[3.5]non-7-ylmethyl)amino]-6-[(2,2,6,6-tetramethylpiperidin-4-yl)oxy]pyrimidine-5-carboxamide; Homo sapiens [Wiener 2010c]
- 2-cyano-N-methyl-4-[(spiro[3.5]non-7-ylmethyl)amino]-6-[(2,2,6,6-tetramethylpiperidin-4-yl)oxy]pyrimidine-5-carboxamide (brain-penetrating cathepsin S inhibitors); Homo sapiens [Irie 2008c]
- 2-cyano-N-methyl-4-[2-(1-methylpiperidin-4-yl)ethoxy]-6-[(spiro[2.5]oct-6-ylmethyl)amino]pyrimidine-5-carboxamide; Homo sapiens [Irie 2008b, Wiener 2010c]
- 2-cyano-N-methyl-4-[2-(1-methylpiperidin-4-yl)ethoxy]-6-[(spiro[2.5]oct-6-ylmethyl)amino]pyrimidine-5-carboxamide (brain-penetrating cathepsin S inhibitors); Homo sapiens [Irie 2008c]
- 2-cyano-N-methyl-4-[2-(1-methylpiperidin-4-yl)ethoxy]-6-[(spiro[3.5]non-7-ylmethyl)amino]pyrimidine-5-carboxamide; Homo sapiens [Wiener 2010c]

References:
[Rydzewski 2002] Rydzewski, R.M.; Bryant, C.; Oballa, R.; Wesolowski, G.; Rodan, S.B.; Bass, K.E.; Wong, D.H. Peptidic 1-cyanopyrrolidines: synthesis and SAR of a series of potent, selective cathepsin inhibitors (2002), Bioorg. Med. Chem., 10, 3277-3284.
[Robichaud 2003] Robichaud, J.; Oballa, R.; Prasit, P.; Falgueyret, J.P.; Percival, M.D.; Wesolowski, G.; Rodan, S.B.; Kimmel, D.; Johnson, C.; Bryant, C.; Venkatraman, S.; Setti, E.; Mendonca, R.; Palmer, J.T. A novel class of nonpeptidic biaryl inhibitors of human cathepsin K (2003), J. Med. Chem., 46, 3709-3727.
[Gustin 2005] Gustin, D.J.; Sehon, C.A.; Wei, J.; Cai, H.; Meduna, S.P.; Khatuya, H.; Sun, S.; Gu, Y.; Jiang, W.; Thurmond, R.L.; Karlsson, L.; Edwards, J.P. Discovery and SAR studies of a novel series of noncovalent cathepsin S inhibitors (2005), Bioorg. Med. Chem. Lett., 15, 1687-1691.
[Liu 2005] Liu, H.; Tully, D.C.; Epple, R.; Bursulaya, B.; Li, J.; Harris, J.L.; Williams, J.A.; Russo, R.; Tumanut, C.; Roberts, M.J.; Alper, P.B.; He, Y.; Karanewsky, D.S. Design and synthesis of arylaminoethyl amides as noncovalent inhibitors of cathepsin S. Part 1 (2005), Bioorg. Med. Chem. Lett., 15, 4979-4984.
[Gauthier 2007] Gauthier, J.Y.; Black, W.C.; Courchesne, I.; Cromlish, W.; Desmarais, S.; Houle, R.; Lamontagne, S.; Li, C.S.; Masse, F.; McKay, D.J.; Ouellet, M.; Robichaud, J.; Truchon, J.F.; Truong, V.L.; Wang, Q.; Percival, M.D. The identification of potent, selective, and bioavailable cathepsin S inhibitors (2007), Bioorg. Med. Chem. Lett., 17, 4929-4933.
[Irie 2008b] Irie, O.; Yokokawa, F.; Ehara, T.; Iwasaki, A.; Iwaki, Y.; Hitomi, Y.; Konishi, K.; Kishida, M.; Toyao, A.; Masuya, K.; Gunji, H.; Sakaki, J.; Iwasaki, G.; Hirao, H.; Kanazawa, T.; Tanabe, K.; Kosaka, T.; Hart, T.W.; Hallett, A. 4-Amino-2-cyanopyrimidines: novel scaffold for nonpeptidic cathepsin S inhibitors (2008), Bioorg. Med. Chem. Lett., 18, 4642-4646.
[Irie 2008c] Irie, O.; Kosaka, T.; Kishida, M.; Sakaki, J.; Masuya, K.; Konishi, K.; Yokokawa, F.; Ehara, T.; Iwasaki, A.; Iwaki, Y.; Hitomi, Y.; Toyao, A.; Gunji, H.; Teno, N.; Iwasaki, G.; Hirao, H.; Kanazawa, T.; Tanabe, K.; Hiestand, P.C.; Malcangio, M.; Fox, A.J.; Bevan, S.J.; Yaqoob, M.; Culshaw, A.J.; Hart, T.W.; Hallet, A. Overcoming hERG issues for brain-penetrating cathepsin S inhibitors: 2-cyanopyrimidines. Part 2 (2008), Bioorg. Med. Chem. Lett., 18, 5280-5284.
[Markt 2008] Markt, P.; McGoohan, C.; Walker, B.; Kirchmair, J.; Feldmann, C.; De Martino, G.; Spitzer, G.; Distinto, S.; Schuster, D.; Wolber, G.; Laggner, C.; Langer, T. Discovery of novel cathepsin S inhibitors by pharmacophore-based virtual high-throughput screening (2008), J. Chem. Inf. Model., 48, 1693-1705.
[Ameriks 2009a] Ameriks, M.K.; Axe, F.U.; Bembenek, S.D.; Edwards, J.P.; Gu, Y.; Karlsson, L.; Randal, M.; Sun, S.; Thurmond, R.L.; Zhu, J. Pyrazole-based cathepsin S inhibitors with arylalkynes as P1 binding elements (2009), Bioorg. Med. Chem. Lett., 19, 6131-6134.
[Ameriks 2009b] Ameriks, M.K.; Cai, H.; Edwards, J.P.; Gebauer, D.; Gleason, E.; Gu, Y.; Karlsson, L.; Nguyen, S.; Sun, S.; Thurmond, R.L.; Zhu, J. Pyrazole-based arylalkyne cathepsin S inhibitors. Part II: optimization of cellular potency (2009), Bioorg. Med. Chem. Lett., 19, 6135-6139.
[Lee-Dutra 2010] Lee-Dutra, A.; Wiener, D.K.; Arienti, K.L.; Liu, J.; Mani, N.; Ameriks, M.K.; Axe, F.U.; Gebauer, D.; Desai, P.J.; Nguyen, S.; Randal, M.; Thurmond, R.L.; Sun, S.; Karlsson, L.; Edwards, J.P.; Jones, T.K.; Grice, C.A. Discovery and SAR of novel pyrazole-based thioethers as cathepsin S inhibitors: part 1 (2010), Bioorg. Med. Chem. Lett., 20, 2370-2374.
[Wiener 2010a] Wiener, J.J.; Wickboldt, A.T.; Wiener, D.K.; Lee-Dutra, A.; Edwards, J.P.; Karlsson, L.; Nguyen, S.; Sun, S.; Jones, T.K.; Grice, C.A. Discovery and SAR of novel pyrazole-based thioethers as cathepsin S inhibitors. Part 2: Modification of P3, P4, and P5 regions (2010), Bioorg. Med. Chem. Lett., 20, 2375-2378.
[Wiener 2010b] Wiener, D.K.; Lee-Dutra, A.; Bembenek, S.; Nguyen, S.; Thurmond, R.L.; Sun, S.; Karlsson, L.; Grice, C.A.; Jones, T.K.; Edwards, J.P. Thioether acetamides as P3 binding elements for tetrahydropyrido-pyrazole cathepsin S inhibitors (2010), Bioorg. Med. Chem. Lett., 20, 2379-2382.
[Wiener 2010c] Wiener, J.J.; Sun, S.; Thurmond, R.L. Recent advances in the design of cathepsin S inhibitors (2010), Curr. Top. Med. Chem., 10, 717-732.
[Samokhin 2010] Samokhin, A.O.; Lythgo, P.A.; Gauthier, J.Y.; Percival, M.D.; Broemme, D. Pharmacological inhibition of cathepsin S decreases atherosclerotic lesions in Apoe-/- mice (2010), J. Cardiovasc. Pharmacol., 56, 98-105.
[Deng 2010] Deng, X.; Liang, J.T.; Peterson, M.; Rynberg, R.; Cheung, E.; Mani, N.S. Practical synthesis of a Cathepsin S inhibitor: route identification, purification strategies, and serendipitous discovery of a crystalline salt form (2010), J. Org. Chem., 75, 1940-1947.
[Cai 2010a] Cai, J.; Baugh, M.; Black, D.; Long, C.; Jonathan Bennett, D.; Dempster, M.; Fradera, X.; Gillespie, J.; Andrews, F.; Boucharens, S.; Bruin, J.; Cameron, K.S.; Cumming, I.; Hamilton, W.; Jones, P.S.; Kaptein, A.; Kinghorn, E.; Maidment, M.; Martin, I.; Mitchell, A.; Rankovic, Z.; Robinson, J.; Scullion, P.; Uitdehaag, J.C.; Vink, P.; Westwood, P.; van Zeeland, M.; van Berkom, L.; Bastiani, M.; Meulemans, T. 6-Phenyl-1H-imidazo[4,5-c]pyridine-4-carbonitrile as cathepsin S inhibitors (2010), Bioorg. Med. Chem. Lett., 20, 4350-4354.
[Cai 2010b] Cai, J.; Bennett, D.J.; Rankovic, Z.; Dempster, M.; Fradera, X.; Gillespie, J.; Cumming, I.; Finlay, W.; Baugh, M.; Boucharens, S.; Bruin, J.; Cameron, K.S.; Hamilton, W.; Kerr, J.; Kinghorn, E.; McGarry, G.; Robinson, J.; Scullion, P.; Uitdehaag, J.C.; van Zeeland, M.; Potin, D.; Saniere, L.; Fouquet, A.; Chevallier, F.; Deronzier, H.; Dorleans, C.; Nicolai, E. 2-Phenyl-9H-purine-6-carbonitrile derivatives as selective cathepsin S inhibitors (2010), Bioorg. Med. Chem. Lett., 20, 4447-4450.